Ligand: Ceacam2
Organism: Mus musculus
Protein name: Cell adhesion molecule CEACAM2

Receptors in cell-cell communication lists:
- Cd1d1 (Antigen-presenting glycoprotein CD1d1): listed by CellChatDB v2; CEACAM signalling; cell-cell contact; PMID 24104458
- Cd1d2 (Antigen-presenting glycoprotein CD1d2): listed by CellChatDB v2; CEACAM signalling; cell-cell contact; PMID 24104458
- Cd209a (CD209 antigen-like protein A): listed by CellChatDB v2; CEACAM signalling; cell-cell contact; PMID 16282604, 16246332
- Cd209b (CD209 antigen-like protein B): listed by CellChatDB v2; CEACAM signalling; cell-cell contact; PMID 16282604, 16246332
- Cd209c (CD209 antigen-like protein C): listed by CellChatDB v2; CEACAM signalling; cell-cell contact; PMID 16282604, 16246332
- Cd209d (CD209 antigen-like protein D): listed by CellChatDB v2; CEACAM signalling; cell-cell contact; PMID 16282604, 16246332
- Cd209e (CD209 antigen-like protein E): listed by CellChatDB v2; CEACAM signalling; cell-cell contact; PMID 16282604, 16246332
- Cd8a (T-cell surface glycoprotein CD8 alpha chain): listed by CellChatDB v2; CEACAM signalling; cell-cell contact; PMID 24104458
- Ceacam2 (Cell adhesion molecule CEACAM2): listed by CellChatDB v2; CEACAM signalling; cell-cell contact; PMID 21982860
- Egfr (Epidermal growth factor receptor): listed by LIANA mouse consensus
- Havcr2 (Hepatitis A virus cellular receptor 2 homolog): listed by LIANA mouse consensus
- Psg20: listed by CellChatDB v2; CEACAM signalling; cell-cell contact; PMID 24743304
- Sele (E-selectin): listed by CellChatDB v2; CEACAM signalling; cell-cell contact; PMID 1378450